RAB31 (RAB31, member RAS oncogene family)
Signalling relations curated in SPIKE. Organism: Homo sapiens.

Member of: Rab GTPases (family)
Interacts with: MPP3 (IP) [PMID 16169070]